Text mining of the figure suggests these Homo sapiens genes: CDH1, CTNNB1, STAT3, TCF4, IL1R1, HNF4A, SMAD2, SMAD3, GSK3B

Caption: HNF4α in cancer cells mainly acts through the Wnt/β-catenin, NF-κB, STAT3, and TGFβ signaling pathways to increase cell migration and invasion and decrease apoptosis. High expression of HNF4α regulates target genes by inhibiting the Wnt/β-catenin, STAT3 and TGFβ signaling pathways. After induction by stimuli, high HNF4α expression can activate the NF-κB signaling pathway to promote tumor progression or inhibit the NF-κB signaling pathway to downregulate target genes. Aberrant HNF4α-related Wnt/β-catenin, NF-κB, STAT3 and TGFβ signaling pathway activity is involved throughout the EMT process.
Paper: Hepatocyte nuclear factor 4α and cancer-related cell signaling pathways: a promising insight into cancer treatment. Duo-Duo Lv, et al. Exp Mol Med. 2021 Jan;53(1):8-18. PMC8080681, F2
Pathway figure: Aberrant HNF4Alpha-related cell signaling pathways in cancer
